Olfr574 (MGI:MGI:3030408)
Organism: Mus musculus
Type: Gene Ontology causal activity model

Annotated activities:
- Or51t4 acts causally upstream of or within G protein-coupled receptor signaling pathway [sequence alignment: PMID 14611657]
- Or51t4 acts causally upstream of or within sensory perception of smell [sequence alignment: PMID 14611657]
- Or51t4 has olfactory receptor activity [sequence alignment: PMID 14611657]
Other statements:
- Or51t4 (located in membrane) [sequence alignment: PMID 14611657]